Transcription factor: SP3 (Sp3 transcription factor)
Organism: Homo sapiens
Source: CollecTRI
Content: signed transcription factor to target gene interactions collected from curated and text-mined resources

Activated targets (132):
- RETN (resistin): ExTRI, GEREDB; PMID 15338456, 15864531
- IL12B (interleukin 12B): CytReg; PMID 15270850
- F2 (coagulation factor II, thrombin): ExTRI, GEREDB, TFactS; PMID 12911579
- MMP14 (matrix metallopeptidase 14): GOA; PMID 14979875
- PDPN (podoplanin): GEREDB; PMID 17343736
- SETDB1 (SET domain bifurcated histone lysine methyltransferase 1): ExTRI, GEREDB; PMID 17142323
- ADGRE5 (adhesion G protein-coupled receptor E5): DoRothEA-A, ExTRI, GEREDB, HTRI, TRRUST; PMID 18329191
- ALOX12 (arachidonate 12-lipoxygenase, 12S type): TRRUST; PMID 9164849
- VEGFA (vascular endothelial growth factor A): DoRothEA-A, ExTRI, HTRI, NTNU curated, TRRUST; PMID 10816575, 12509426, 12644537, 14597566, 14647449, 14662796, 14744778, 15477724, 20435036, 9264407
- BSG (basigin (Ok blood group)): ExTRI, GEREDB, TRRUST; PMID 11814679
- EREG (epiregulin): ExTRI, NTNU curated; PMID 12446600
- HHEX (hematopoietically expressed homeobox): GEREDB, Pavlidis2021; PMID 10767553, 11726291
- NOS3 (nitric oxide synthase 3): DoRothEA-A, ExTRI, GEREDB, HTRI, TFactS, TRRUST; PMID 12759366, 14555463, 15180995
- CYP3A7 (cytochrome P450 family 3 subfamily A member 7): DoRothEA-A, ExTRI, GEREDB, HTRI, NTNU curated, TRRUST; PMID 11495920
- ABCA2 (ATP binding cassette subfamily A member 2): ExTRI, NTNU curated; PMID 12560508
- LAMA1 (laminin subunit alpha 1): ExTRI, NTNU curated, TFactS, TRRUST; PMID 12519763, 15220343, 17141338
- IRF3 (interferon regulatory factor 3): ExTRI, NTNU curated; PMID 22464952
- KLK3 (kallikrein related peptidase 3): DoRothEA-A, ExTRI, HTRI, SIGNOR, TRRUST; PMID 15708372
- CGB8 (chorionic gonadotropin subunit beta 8): ExTRI, GEREDB; PMID 14715707
- ERBB2 (erb-b2 receptor tyrosine kinase 2): TRRUST; PMID 22553354
- DNMT1 (DNA methyltransferase 1): ExTRI, NTNU curated; PMID 12071960
- GIPR (gastric inhibitory polypeptide receptor): ExTRI, NTNU curated, TRRUST; PMID 16087722, 16403775
- IL10 (interleukin 10): CytReg, ExTRI; PMID 10861063, 19564345
- UTRN (utrophin): ExTRI, GEREDB, TRRUST; PMID 11237613
- VIM (vimentin): ExTRI, NTNU curated; PMID 17663720
- RORA (RAR related orphan receptor A): TRRUST; PMID 14742449
- IFITM5 (interferon induced transmembrane protein 5): SIGNOR; PMID 23530031
- EXO1 (exonuclease 1): GEREDB; PMID 12531389
- HBEGF (heparin binding EGF like growth factor): TRRUST; PMID 22641673
- MYCN (MYCN proto-oncogene, bHLH transcription factor): ExTRI, NTNU curated, TRRUST; PMID 14567977, 14645238
- RASSF1 (Ras association domain family member 1): GEREDB, TRRUST; PMID 19450668
- CTSL (cathepsin L): DoRothEA-A, ExTRI, HTRI, TRRUST; PMID 11742542, 14563703
- MYC (MYC proto-oncogene, bHLH transcription factor): ExTRI, NTNU curated; PMID 9020109
- CBS (cystathionine beta-synthase): ExTRI, SIGNOR, TRRUST; PMID 11415440, 12427542
- MUC5AC (mucin 5AC, oligomeric mucus/gel-forming): ExTRI, NTNU curated; PMID 14570593
- RFC1 (replication factor C subunit 1): TFactS
- CDK5 (cyclin dependent kinase 5): NTNU curated; PMID 19437621
- EPAS1 (endothelial PAS domain protein 1): ExTRI, NTNU curated; PMID 16394508, 17202795
- COL11A2 (collagen type XI alpha 2 chain): ExTRI, GEREDB, TRRUST; PMID 16734381
- PRLR (prolactin receptor): TFactS
- PTTG1 (PTTG1 regulator of sister chromatid separation, securin): TFactS
- CSF1 (colony stimulating factor 1): CytReg, ExTRI; PMID 8407965, 8981362
- LYPD3 (LY6/PLAUR domain containing 3): ExTRI, GEREDB; PMID 17278103
- RAC2 (Rac family small GTPase 2): ExTRI, GEREDB; PMID 10098607
- DLK1 (delta like non-canonical Notch ligand 1): TFactS
- ATP1A3 (ATPase Na+/K+ transporting subunit alpha 3): ExTRI, TFactS; PMID 24219545
- LTC4S (leukotriene C4 synthase): DoRothEA-A, HTRI, TFactS, TRRUST; PMID 10919991
- WT1 (WT1 transcription factor): GEREDB; PMID 17923686
- BIRC5 (baculoviral IAP repeat containing 5): ExTRI, NTNU curated, TRRUST; PMID 17350596, 22334592
- LHCGR (luteinizing hormone/choriogonadotropin receptor): ExTRI, TFactS; PMID 10491299, 12972613
- GJA5 (gap junction protein alpha 5): ExTRI, NTNU curated; PMID 10912461, 11890673
- SOCS3 (suppressor of cytokine signaling 3): ExTRI, GEREDB, TRRUST; PMID 10570957, 15554904, 17636039, 22311708
- PLAT (plasminogen activator, tissue type): DoRothEA-A, ExTRI, GEREDB, HTRI, TRRUST; PMID 10452548, 21437359
- LCAT (lecithin-cholesterol acyltransferase): DoRothEA-A, ExTRI, HTRI, TRRUST; PMID 9610763
- PGR (progesterone receptor): ExTRI, NTNU curated; PMID 12554796, 20087433
- HMGA2 (high mobility group AT-hook 2): ExTRI, NTNU curated, TRRUST; PMID 10471823, 11802722, 12799440
- FOLR1 (folate receptor alpha): ExTRI, NTNU curated; PMID 17192405
- SCARB1 (scavenger receptor class B member 1): GEREDB; PMID 10801817
- MUC6 (mucin 6, oligomeric mucus/gel-forming (gene/pseudogene)): TRRUST; PMID 15979574
- NFKB1 (nuclear factor kappa B subunit 1): TRRUST; PMID 20538607
- IGFBP3 (insulin like growth factor binding protein 3): ExTRI, TRRUST; PMID 11517158, 12200149, 15247904, 16456404
- CEBPA (CCAAT enhancer binding protein alpha): ExTRI, GEREDB, NTNU curated; PMID 11050170
- CYP26A1 (cytochrome P450 family 26 subfamily A member 1): TFactS
- CCL2 (C-C motif chemokine ligand 2): CytReg; PMID 10636866
- FAS (Fas cell surface death receptor): ExTRI, NTNU curated, TFactS; PMID 9639581
- APBA1 (amyloid beta precursor protein binding family A member 1): ExTRI, NTNU curated; PMID 22136355
- RELA (RELA proto-oncogene, NF-kB subunit): TRRUST; PMID 20538607
- ALPL (alkaline phosphatase, biomineralization associated): DoRothEA-A, ExTRI, HTRI, TRRUST; PMID 11073119
- TFF1 (trefoil factor 1): DoRothEA-A, ExTRI, HTRI, NTNU curated, TRRUST; PMID 15541729, 15987735, 18543253
- REN (renin): GEREDB; PMID 12591615
- PKM (pyruvate kinase M1/2): ExTRI, TFactS; PMID 10748033
- CENPH (centromere protein H): ExTRI, TRRUST; PMID 22682030
- ZNF143 (zinc finger protein 143): ExTRI, GEREDB; PMID 10657238
- OCLN (occludin): ExTRI, NTNU curated; PMID 19437620
- CNMD (chondromodulin): ExTRI, TRRUST; PMID 15107420, 17980151, 20663886
- HSD17B1 (hydroxysteroid 17-beta dehydrogenase 1): TFactS
- CDKN1A (cyclin dependent kinase inhibitor 1A): DoRothEA-A, ExTRI, HTRI, NTNU curated, TRRUST; PMID 10321829, 10485470, 10625687, 10649433, 11064455, 12151347, 12379120, 12434298, 12773551, 15790310, 16103879, 16533812 and 12 more
- ACSS2 (acyl-CoA synthetase short chain family member 2): TFactS; PMID 11435428
- AKR1C3 (aldo-keto reductase family 1 member C3): ExTRI, NTNU curated; PMID 15814298
- POU1F1 (POU class 1 homeobox 1): ExTRI, GEREDB; PMID 11722845
- ABCG2 (ATP binding cassette subfamily G member 2 (JR blood group)): ExTRI, NTNU curated; PMID 23996530
- BGN (biglycan): ExTRI, NTNU curated; PMID 15372625, 9786935
- SFTPB (surfactant protein B): ExTRI, HTRI, NTNU curated; PMID 10710519, 19096034, 9006959
- HGF (hepatocyte growth factor): ExTRI, SIGNOR, TRRUST; PMID 9223667
- CYP27A1 (cytochrome P450 family 27 subfamily A member 1): ExTRI, SIGNOR, TRRUST; PMID 11867220
- KDR (kinase insert domain receptor): DoRothEA-A, ExTRI, HTRI, TRRUST; PMID 15111490, 16574784, 16678129, 18006642, 9668119
- YY1 (YY1 transcription factor): TRRUST; PMID 22553354
- FGFR4 (fibroblast growth factor receptor 4): ExTRI, NTNU curated; PMID 15475466
- MSH6 (mutS homolog 6): TRRUST; PMID 14585961
- CDC25C (cell division cycle 25C): TFactS
- MUC2 (mucin 2, oligomeric mucus/gel-forming): ExTRI, NTNU curated, TRRUST; PMID 11212251
- HDAC4 (histone deacetylase 4): TRRUST; PMID 16280357
- PCYT1A (phosphate cytidylyltransferase 1A, choline): ExTRI, SIGNOR; PMID 10744779, 12584202
- ATF3 (activating transcription factor 3): ExTRI, GEREDB, NTNU curated; PMID 17764926
- CD2AP (CD2 associated protein): ExTRI, TRRUST; PMID 21604172
- NXNL1 (nucleoredoxin like 1): ExTRI, NTNU curated; PMID 19843539
- NECTIN2 (nectin cell adhesion molecule 2): Pavlidis2021; PMID 16250013
- CYP17A1 (cytochrome P450 family 17 subfamily A member 1): DoRothEA-A, TFactS, TRRUST; PMID 11463853
- PTGS2 (prostaglandin-endoperoxide synthase 2): ExTRI, NTNU curated; PMID 10825178, 16840740, 17012241, 17616668
- PRDM1 (PR/SET domain 1): ExTRI, NTNU curated; PMID 18604866
- FASN (fatty acid synthase): ExTRI, NTNU curated; PMID 10618488, 11368006, 12440974
- SLC9A3 (solute carrier family 9 member A3): DoRothEA-A, ExTRI, HTRI, SIGNOR; PMID 12464626, 16464174, 16760259, 17344314, 17540780, 19064501, 19303862
- GRIA1 (glutamate ionotropic receptor AMPA type subunit 1): ExTRI, TFactS; PMID 24576410
- DPYD (dihydropyrimidine dehydrogenase): ExTRI, GEREDB; PMID 16806531
- GDF15 (growth differentiation factor 15): ExTRI, NTNU curated; PMID 11445565
- SLC19A3 (solute carrier family 19 member 3): SIGNOR, TRRUST; PMID 15217784
- F10 (coagulation factor X): TFactS
- CADM1 (cell adhesion molecule 1): ExTRI, SIGNOR; PMID 18794147
- NOX4 (NADPH oxidase 4): DoRothEA-A, ExTRI, HTRI, TRRUST; PMID 21235713
- POLD1 (DNA polymerase delta 1, catalytic subunit): ExTRI, GEREDB; PMID 9030545
- AXL (AXL receptor tyrosine kinase): ExTRI, GEREDB; PMID 18522535, 20977427
- PADI1 (peptidyl arginine deiminase 1): DoRothEA-A, ExTRI, GEREDB, HTRI, NTNU curated, TRRUST; PMID 17851584
- CENPW (centromere protein W): ExTRI, GEREDB, HTRI, NTNU curated; PMID 20180024
- GNRH1 (gonadotropin releasing hormone 1): TFactS
- MET (MET proto-oncogene, receptor tyrosine kinase): ExTRI, GEREDB; PMID 12473536, 19406933
- SCGB2A1 (secretoglobin family 2A member 1): DoRothEA-A; PMID 16020486
- ULBP1 (UL16 binding protein 1): ExTRI, NTNU curated; PMID 16901903, 19430493
- DNASE2 (deoxyribonuclease 2, lysosomal): ExTRI, GEREDB, TRRUST; PMID 12694199
- HAS2 (hyaluronan synthase 2): ExTRI, GEREDB, NTNU curated; PMID 16603733
- REG1A (regenerating family member 1 alpha): TFactS
- SPARC (secreted protein acidic and cysteine rich): GEREDB; PMID 12821939
- HSD17B2 (hydroxysteroid 17-beta dehydrogenase 2): DoRothEA-A, ExTRI, HTRI, TRRUST; PMID 16807381, 18270252
- SCNN1A (sodium channel epithelial 1 subunit alpha): ExTRI, GEREDB, SIGNOR; PMID 12684058
- PLAU (plasminogen activator, urokinase): ExTRI, NTNU curated; PMID 23978400
- CDC25B (cell division cycle 25B): TFactS
- SLC2A3 (solute carrier family 2 member 3): ExTRI, GEREDB; PMID 15054091, 9765277
- OPRM1 (opioid receptor mu 1): DoRothEA-A, ExTRI, HTRI, NTNU curated, TRRUST; PMID 11675004, 15703380, 17130167
- ASNS (asparagine synthetase (glutamine-hydrolyzing)): ExTRI, GEREDB, SIGNOR; PMID 11867623
- NEU2 (neuraminidase 2): ExTRI, NTNU curated; PMID 23068092
- GATA1 (GATA binding protein 1): GEREDB; PMID 18195733
- FMR1 (fragile X messenger ribonucleoprotein 1): ExTRI, GEREDB, SIGNOR; PMID 15479157
- TESC (tescalcin): ExTRI, NTNU curated; PMID 20540995

Repressed targets (32):
- TXLNG (taxilin gamma): ExTRI, NTNU curated; PMID 23463631
- ETF1 (eukaryotic translation termination factor 1): TRRUST; PMID 14563555
- TNF (tumor necrosis factor): CytReg, DoRothEA-A, ExTRI, HTRI; PMID 11390427, 11500175, 12759366, 14555463, 19109523
- TNNT2 (troponin T2, cardiac type): ExTRI, GEREDB; PMID 16617124, 17140938
- TNFSF11 (TNF superfamily member 11): CytReg, ExTRI; PMID 16052479
- FGF10 (fibroblast growth factor 10): ExTRI, NTNU curated; PMID 23558680
- KCNN3 (potassium calcium-activated channel subfamily N member 3): ExTRI, GEREDB; PMID 20682843
- CALM1 (calmodulin 1): GEREDB; PMID 10945244
- ENO3 (enolase 3): ExTRI, GEREDB; PMID 9748288
- EAPP (E2F associated phosphoprotein): DoRothEA-A, ExTRI, HTRI, TRRUST; PMID 18588995
- FOXP3 (forkhead box P3): ExTRI, GEREDB, NTNU curated, TRRUST; PMID 20462637
- PLAUR (plasminogen activator, urokinase receptor): DoRothEA-A, ExTRI, GEREDB, HTRI, NTNU curated, TRRUST; PMID 16261846, 17297470, 17317820, 20736951, 9988707
- AKAP12 (A-kinase anchoring protein 12): ExTRI, NTNU curated; PMID 17626016, 20568114
- HSPA1B (heat shock protein family A (Hsp70) member 1B): TFactS
- ODC1 (ornithine decarboxylase 1): ExTRI, NTNU curated; PMID 10374837, 9115370
- MGP (matrix Gla protein): GEREDB; PMID 19306294
- SLC2A1 (solute carrier family 2 member 1): ExTRI, TFactS; PMID 10556032, 11689000, 14644496
- ID4 (inhibitor of DNA binding 4): TRRUST; PMID 9516472
- BAX (BCL2 associated X, apoptosis regulator): GEREDB; PMID 20884886
- CDH2 (cadherin 2): ExTRI, GEREDB, TRRUST; PMID 15541732
- MAOB (monoamine oxidase B): DoRothEA-A, ExTRI, GEREDB, HTRI, NTNU curated, SIGNOR, TRRUST; PMID 11259630, 11956220, 12855685, 15024015, 15279563
- COL2A1 (collagen type II alpha 1 chain): ExTRI, NTNU curated, TRRUST; PMID 11447232, 12888570, 18065760
- SOX18 (SRY-box transcription factor 18): ExTRI, NTNU curated, SIGNOR, TRRUST; PMID 18496767
- XYLT1 (xylosyltransferase 1): ExTRI, NTNU curated; PMID 23223231
- ANG (angiogenin): ExTRI, NTNU curated; PMID 16413606, 17670746
- TFAP2C (transcription factor AP-2 gamma): ExTRI, NTNU curated; PMID 12733991, 12801994
- TFF2 (trefoil factor 2): ExTRI, TRRUST; PMID 23000412
- ABCA1 (ATP binding cassette subfamily A member 1): ExTRI, GEREDB, NTNU curated, TFactS, TRRUST; PMID 10884428, 15922656
- CETP (cholesteryl ester transfer protein): ExTRI, TRRUST; PMID 10669650, 12730302
- F3 (coagulation factor III, tissue factor): ExTRI, NTNU curated; PMID 10707957
- CXCL1 (C-X-C motif chemokine ligand 1): CytReg; PMID 7479086
- LORICRIN (loricrin cornified envelope precursor protein): ExTRI, GEREDB, TRRUST; PMID 12200429, 23341029

Targets with no sign in the literature, counted as activated by default (286):
- ABCB1: ExTRI; PMID 23133566
- ABCC1: ExTRI; PMID 14573776
- ABCC3: ExTRI; PMID 10556032, 11846400, 16132117
- ACE: ExTRI, TRRUST; PMID 14679188
- ACHE: ExTRI; PMID 24315822
- ACLY (ATP citrate lyase): ExTRI; PMID 10618488
- ACSBG1: ExTRI, GEREDB; PMID 16125341
- ADCY4: ExTRI, NTNU curated; PMID 18388192
- ADGRG1: ExTRI; PMID 14645499
- ADH5: ExTRI; PMID 9867805
- ADIPOQ: ExTRI; PMID 12378384
- AEBP1 (AE binding protein 1): ExTRI; PMID 11934842
- AFAP1L1 (actin filament associated protein 1 like 1): ExTRI; PMID 23326307
- AFM: ExTRI; PMID 16966320
- AGTR1: DoRothEA-A, ExTRI, HTRI, TRRUST; PMID 11779634, 15507319
- ALDH7A1: ExTRI; PMID 11943774, 15781457
- ALOX15B: ExTRI; PMID 14711820, 15247906
- ALOX5: ExTRI; PMID 17894944
- ANGPT2: ExTRI; PMID 16413606, 17670746
- AOX1: GEREDB; PMID 10975464
- APC: ExTRI; PMID 16150893
- APOBEC3G: ExTRI, NTNU curated; PMID 17517765
- APP: ExTRI; PMID 22136355
- APRT: ExTRI; PMID 10976926, 11814682
- ASPH: HTRI; PMID 17681019
- ATP12A: ExTRI; PMID 19420113
- ATP1A1: ExTRI; PMID 24219545
- ATP1B1: ExTRI; PMID 10811658, 24219545
- ATP2A2: ExTRI, TRRUST; PMID 14613864, 17597815
- ATP2A3: ExTRI, NTNU curated; PMID 16109482
- B3GNT9: ExTRI; PMID 10988288
- BAK1: ExTRI; PMID 16732318
- BCL2: ExTRI; PMID 20435036
- BGLAP: ExTRI; PMID 11472836, 12700237, 21820092
- BLOC1S3: ExTRI; PMID 11333906
- BMPR2 (bone morphogenetic protein receptor type 2): ExTRI; PMID 19552837
- BPI: TRRUST; PMID 14623259
- BRCA1: ExTRI, NTNU curated; PMID 18377656
- BTK: ExTRI, TRRUST; PMID 10362515, 11779634
- CA9: DoRothEA-A, ExTRI, HTRI, TRRUST; PMID 11672442, 12615703
- CCNA1: HTRI; PMID 10196209
- CCND1: ExTRI, NTNU curated, TRRUST; PMID 20435036, 22334592
- CD14: TRRUST; PMID 11698458
- CD44: ExTRI; PMID 10976926, 12091390, 12943729
- CD74: ExTRI; PMID 17511886
- CD83: TRRUST; PMID 12182451
- CDC25A: ExTRI, NTNU curated; PMID 19621387
- CDH5: ExTRI; PMID 21464949
- CDK5R2: ExTRI, NTNU curated; PMID 19437621
- CDKN1B: ExTRI; PMID 12773549
- CDKN2A: DoRothEA-A, ExTRI, HTRI, TRRUST; PMID 10649433, 17370299
- CDKN2B (cyclin dependent kinase inhibitor 2B): DoRothEA-A, ExTRI, HTRI, TRRUST; PMID 10649433, 7592908
- CES2: ExTRI; PMID 15283701
- CFLAR (CASP8 and FADD like apoptosis regulator): ExTRI; PMID 19223508
- CFTR: GEREDB, TRRUST; PMID 14766015, 16877677
- CHRNB4: ExTRI, TRRUST; PMID 10771000, 9325332
- CIDEA: ExTRI; PMID 18033804
- CLCN2: ExTRI; PMID 10198359, 12714379
- CLDN1: ExTRI; PMID 17251524
- CLMP: ExTRI; PMID 17620326
- COL10A1: ExTRI, GEREDB; PMID 15849196
- COL1A1: DoRothEA-A, ExTRI, HTRI, TRRUST; PMID 10082137, 17698844, 9666093
- COL1A2: ExTRI; PMID 10771485, 11511308, 9242631, 9278495
- CPOX: ExTRI; PMID 24219545
- CR1: ExTRI; PMID 11309664
- CREBBP: ExTRI; PMID 12200429, 20096088
- CSNK2A1: ExTRI; PMID 12176973
- CSNK2A2: ExTRI; PMID 18793716
- CTSB: ExTRI, TRRUST; PMID 10701774, 17691867
- CXCL5: ExTRI, HTRI; PMID 11559712
- CYP11A1: ExTRI; PMID 10446912
- CYP2F1: DoRothEA-A, ExTRI, HTRI, TRRUST; PMID 15860659
- CYP3A4: ExTRI; PMID 11495920
- CYP3A5: DoRothEA-A, ExTRI, GEREDB, HTRI, NTNU curated, TRRUST; PMID 11485307
- CYP46A1: TRRUST; PMID 20930312
- CYP7B1: HTRI; PMID 11470525
- DCK: ExTRI, HTRI; PMID 14514691
- DIO2: ExTRI; PMID 9628590
- DLEC1: HTRI; PMID 19116449
- DMD: ExTRI, Pavlidis2021; PMID 15550398, 27143785
- DMRT1: ExTRI, TRRUST; PMID 11870074
- DNASE1: ExTRI; PMID 11447232
- DNM1: GEREDB; PMID 11809758
- DNMT3A: ExTRI, TRRUST; PMID 15362956
- DNMT3B: ExTRI, TRRUST; PMID 15362956
- DRD1: ExTRI, NTNU curated; PMID 10984499
- EDF1: ExTRI; PMID 16567061
- EGFR: ExTRI, GEREDB; PMID 20407012, 20435036
- EIF2AK2: ExTRI; PMID 12954221
- ELN: ExTRI; PMID 12055073, 8910531
- EMC7: ExTRI; PMID 23523134
- ENAM: ExTRI; PMID 21575439
- EPHB2: ExTRI; PMID 17685427
- EPHX1: ExTRI; PMID 24315822
- ERVK-6: ExTRI; PMID 12419227
- ESR1: ExTRI; PMID 12429135, 18006846
- F2R: ExTRI, GEREDB, NTNU curated, TRRUST; PMID 9494121
- FASLG: ExTRI; PMID 10075666
- FBLN1: ExTRI, NTNU curated, TRRUST; PMID 11829738
- FBP1: TRRUST; PMID 11023824
- FGF2 (fibroblast growth factor 2): ExTRI; PMID 19339281
- FGF4: ExTRI; PMID 15803454
- FGFR1: ExTRI; PMID 11756440, 18275970
- FGFR3: TRRUST; PMID 22334592
- FGL2: ExTRI; PMID 12752447, 16709865
- FKBP1A: ExTRI; PMID 16122887
- FKBP1B: ExTRI, NTNU curated; PMID 16122887
- FLT1: ExTRI; PMID 17409437
- FSHB: ExTRI; PMID 9415398
- GABRA6: ExTRI; PMID 17652716
- GAST: ExTRI, GEREDB; PMID 10580833, 9271241
- GC: ExTRI; PMID 11908639, 17312152, 9045653, 9632663
- GCH1: ExTRI; PMID 18004997
- GCK: ExTRI, GEREDB; PMID 17446237
- GDF5: ExTRI, TRRUST; PMID 23825960, 24861163
- GH1: ExTRI; PMID 10698168
- GHR: ExTRI; PMID 11390427
- GJA1: ExTRI; PMID 19339281
- GLTP: ExTRI; PMID 20974858
- GPC4: ExTRI; PMID 15297147
- GRIA2 (glutamate ionotropic receptor AMPA type subunit 2): ExTRI; PMID 24576410
- GRIN1: ExTRI; PMID 18557703
- GSK3B (glycogen synthase kinase 3 beta): ExTRI; PMID 18584335
- GSTK1: ExTRI; PMID 15790310
- H1-6: ExTRI, GEREDB; PMID 12210738
- HAS1: ExTRI, NTNU curated; PMID 23123404
- HOXB7: TRRUST; PMID 12697323
- HP: ExTRI; PMID 12021177, 12888570
- HPGDS: ExTRI; PMID 15790310
- HPR: HTRI; PMID 12088866
- HSD11B2: ExTRI, NTNU curated; PMID 11850421
- HTR7: GEREDB; PMID 17321075
- IFNG: ExTRI; PMID 18793716
- IGF1: ExTRI; PMID 8910531
- IGFBP1 (insulin like growth factor binding protein 1): ExTRI, TRRUST; PMID 8776721, 9329821
- IGFBP4: ExTRI, TRRUST; PMID 14767471
- IL1A: ExTRI; PMID 17906119
- IL1B: ExTRI; PMID 12637574, 12888570
- IL6: ExTRI; PMID 15554904, 18065760
- INS: ExTRI; PMID 17446237
- ITGA11: GEREDB; PMID 16300938
- ITGA2: DoRothEA-A, HTRI, TRRUST; PMID 11238113, 8887648
- ITGA2B: ExTRI; PMID 9488704
- ITGA3: ExTRI, GEREDB; PMID 16211576
- ITGA5: HTRI; PMID 18775869
- ITGAD: ExTRI, TFactS, TRRUST; PMID 10722744, 15087465
- ITGAV: ExTRI, TRRUST; PMID 10504395, 12136940
- ITGAX: ExTRI; PMID 9295357
- ITGB3: ExTRI; PMID 9632663
- IVL: NTNU curated; PMID 16123409
- KCNJ2: ExTRI, GEREDB, NTNU curated; PMID 9712915
- KEL: ExTRI; PMID 11336649
- KIFBP: ExTRI; PMID 15215249
- KISS1: ExTRI; PMID 17626016, 17656465
- KNTC1 (kinetochore associated 1): ExTRI; PMID 15781457
- KRAS: ExTRI; PMID 19011236, 19197985, 19994725
- KRT14: ExTRI; PMID 16273259
- LAT: ExTRI, NTNU curated; PMID 18343609
- LDLR: ExTRI, NTNU curated; PMID 14998783
- LHB: ExTRI; PMID 12554796
- LIPH: ExTRI; PMID 15215249
- LMNA: ExTRI; PMID 11432740, 15219855
- LPL: ExTRI, GEREDB, NTNU curated, TRRUST; PMID 15755745, 18793716, 9788252
- MAP2K1: ExTRI; PMID 16452190
- MAP3K1: ExTRI; PMID 16452190
- MAP3K12: ExTRI; PMID 14697235
- MAPK1: ExTRI; PMID 10727414
- MAPK14: ExTRI; PMID 15215249
- MAPK8: ExTRI; PMID 16452190
- MAT2A: ExTRI, TRRUST; PMID 11124935, 11476892
- MAT2B: ExTRI; PMID 11337507
- MCL1: ExTRI; PMID 17198743
- MICB (MHC class I polypeptide-related sequence B): ExTRI, TRRUST; PMID 23527639
- MIP: ExTRI; PMID 9421492
- MMP2: DoRothEA-A, ExTRI, HTRI, TRRUST; PMID 10506168, 15317818
- MMP28: ExTRI; PMID 11574168
- MUC4: GEREDB, TRRUST; PMID 11418607
- MYH13: ExTRI; PMID 15572681, 17145772
- MYH7: ExTRI; PMID 15572681, 17145772
- NANOG: GEREDB; PMID 16541131
- NES: ExTRI; PMID 15135078
- NEU3: ExTRI, NTNU curated; PMID 20518744
- NEUROD1: ExTRI; PMID 15118068
- NF1: ExTRI; PMID 15297375
- NFIC: ExTRI; PMID 15816857
- NFYA: ExTRI; PMID 11485307, 12697323, 18496767
- NGB: ExTRI; PMID 21362510
- NKX2-1: DoRothEA-A, HTRI, TRRUST; PMID 10684967
- NOTCH1: ExTRI; PMID 20442780
- NPPA: ExTRI; PMID 20874724
- NPR1 (natriuretic peptide receptor 1): ExTRI; PMID 10098505
- NQO2: ExTRI, HTRI; PMID 15451063
- NSMF: ExTRI; PMID 23401853
- OAS1: ExTRI; PMID 10567409
- OPRD1 (opioid receptor delta 1): ExTRI; PMID 12890683
- PADI2: ExTRI, GEREDB, NTNU curated; PMID 15854045
- PADI3: DoRothEA-A, ExTRI, HTRI, TRRUST; PMID 16671893
- PADI4: HTRI; PMID 17456793
- PAPSS1: ExTRI; PMID 11396968
- PAPSS2: ExTRI; PMID 11931653
- PARK7: ExTRI; PMID 17949781
- PARP1: ExTRI; PMID 12657578, 15777284
- PAX3: ExTRI; PMID 20435036
- PDCD4: ExTRI; PMID 17297470
- PDGFA: ExTRI; PMID 15297375, 9321833
- PDGFB: ExTRI; PMID 8662647
- PDGFRA: ExTRI; PMID 21289081
- PDLIM7: ExTRI; PMID 10497114
- PGK2: ExTRI; PMID 17875925
- PLAAT1: GEREDB; PMID 12054540
- PLAAT3: ExTRI; PMID 12054540
- POU5F1: ExTRI, NTNU curated; PMID 16149048
- PPP1CC: ExTRI; PMID 12684058
- PPP1R14A: ExTRI; PMID 22538237
- PPP2R1A: ExTRI; PMID 22827437
- PPP2R1B: ExTRI; PMID 22827437
- PRKACA: ExTRI; PMID 11562358, 11578973, 9415398
- PRKCB (protein kinase C beta): ExTRI; PMID 20179320
- PRKCG: ExTRI; PMID 11578973, 20462637
- PRKG1: ExTRI; PMID 11578973
- PRND: ExTRI; PMID 24339999
- PROS1: ExTRI; PMID 16672217
- PSAP: ExTRI; PMID 9751800
- PTGES: ExTRI, GEREDB; PMID 12818425
- PTGS1: ExTRI; PMID 18584335, 18599619
- PTH (parathyroid hormone): ExTRI; PMID 12810570
- PTPA (protein phosphatase 2 phosphatase activator): NTNU curated; PMID 22827437
- RB1: ExTRI; PMID 9242631
- RECK: ExTRI, TRRUST; PMID 15093608, 16377629
- REST: ExTRI, NTNU curated; PMID 21179468
- RET: ExTRI, GEREDB; PMID 11054558, 18522535
- RRAS: HTRI; PMID 19011236
- S100A12: ExTRI; PMID 16764828
- SCNN1G: ExTRI; PMID 17241874
- SCT: DoRothEA-A, ExTRI, HTRI, TRRUST; PMID 15118068
- SCTR: DoRothEA-A, HTRI, TRRUST; PMID 14645499
- SERPINH1: ExTRI; PMID 12235161
- SGK1: ExTRI; PMID 10614661, 9415398
- SLC19A1 (solute carrier family 19 member 1): ExTRI; PMID 12519783
- SLC1A3: TRRUST; PMID 14713304
- SLC6A3: ExTRI; PMID 15816870
- SLC9A2: DoRothEA-A, ExTRI, HTRI, TRRUST; PMID 11287330, 17379926, 17561809
- SLC9A8: ExTRI; PMID 19109523
- SMARCC1: ExTRI, GEREDB; PMID 16288722
- SNCG: ExTRI; PMID 14645499
- SOD2: ExTRI, GEREDB; PMID 15706661, 15869407
- SOD3: ExTRI; PMID 15451065, 18314536, 20079429
- SP1: ExTRI; PMID 10362515, 11287330, 11517158, 12509426, 12554796, 12773549, 12888570, 15118068, 15541732, 15854045, 15857802, 15869407 and 11 more
- SP3: ExTRI; PMID 12509426, 12837748, 12888570, 15118068, 15816857, 15857802, 16024108, 16452190, 16806531, 17511886, 18006846, 18342022 and 4 more
- SP4: ExTRI; PMID 11245974, 20096088, 21958735
- SPI1: ExTRI; PMID 10446912, 24219545
- SQSTM1: ExTRI; PMID 12736330
- SRC: ExTRI; PMID 10625617, 16781829
- SREBF1: ExTRI, NTNU curated; PMID 20179320
- STAR: ExTRI; PMID 16109738
- STMN1: ExTRI; PMID 14998783
- SUMO1: ExTRI; PMID 12419227
- TAL1 (TAL bHLH transcription factor 1, erythroid differentiation factor): GEREDB; PMID 9786909
- TAT: ExTRI; PMID 15706661, 15869407
- TBXA2R: ExTRI; PMID 17805539
- TCF3: ExTRI; PMID 15118068
- TCN2 (transcobalamin 2): DoRothEA-A, ExTRI, GEREDB, HTRI, TRRUST; PMID 9632663, 9774437
- TERT: ExTRI, HTRI; PMID 11279234, 11342218, 12151407, 15951564, 16452190, 17548428, 19047367
- TFAP2A: ExTRI; PMID 14744778, 19481140, 22827437
- TFRC: GEREDB, NTNU curated; PMID 17125792, 19437620
- TGFB1: GEREDB; PMID 20519498
- TGFBI: ExTRI; PMID 21554857
- TGFBR2: ExTRI; PMID 12837748, 18053089
- TGM4: TRRUST; PMID 10580145
- TIMP1 (TIMP metallopeptidase inhibitor 1): DoRothEA-A, HTRI, TRRUST; PMID 11830330
- TIMP2 (TIMP metallopeptidase inhibitor 2): TRRUST; PMID 10764764
- TNFRSF4: ExTRI; PMID 17641042
- TNFRSF8: ExTRI; PMID 11004694
- TNIP1: ExTRI; PMID 23464785
- TNK1: ExTRI; PMID 19481140
- TPMT: DoRothEA-A, HTRI, TRRUST; PMID 20350137
- TSPO: ExTRI; PMID 17402746, 21958735
- TUBB3: ExTRI; PMID 9325332, 9677424
- TYMP: TRRUST; PMID 17805539
- UBC: DoRothEA-A, ExTRI, HTRI, TRRUST; PMID 19733223
- UCP3: ExTRI; PMID 24391766
- UGT8 (UDP glycosyltransferase 8): HTRI; PMID 15229398
- UHRF1: ExTRI; PMID 21382456
- UTS2R: ExTRI; PMID 14573776
- YEATS4: ExTRI; PMID 20153453
- ZBTB10: ExTRI; PMID 18006846
